# Polysorbate 80 (JP18/NF/INN)
KEGG drug D01067
Also called: Tween 80 (TN)

Properties:
* Formula: C24H44O6(C2H4O)w(C2H4O)z(C2H4O)y(C2H4O)x

Efficacy:
* Pharmaceutic aid (surfactant)

Classification:
* Drugs listed in the Japanese Pharmacopoeia > Chemicals

Comment:
* w+x+y+z=20
* Same as: C11625

Cross-references:
* CAS: 9005-65-6
* PubChem: 7848130
* NIKKAJI: J209.268I
